Colored-coded diagram of the key biochemical events in the feedback regulation of proximal TCR signaling
Computational Analysis of T Cell Receptor Signaling and Ligand Discrimination – Past, Present, and Future. Ronald N. Germain. FEBS Lett. ;584(24):4814-4822. PMC2998553, F1

Colored-coded diagram of the key biochemical events in the feedback regulation of proximal TCR signaling. This cartoon illustrates the competing negative (SHP-1 mediated) and positive (ERK-mediated) feedback loops that sharpen TCR discrimination of pMHC ligands. p56Lck* = kinase active Lck. p59Lck* = kinase active Lck serine phosphorylated on position 59. ppERK is dually-phosphorylated, active ERK. pSHP-1 is tyrosine 564 phosphorylated SHP-1. The signaling starts with the interaction of peptide-MHC ligands with the TCR, which is coupled to the src-family kinase Lck in its p56 form. This leads to activation of Lck to p56 Lck* (blue arrow). The active Lck tyrosine phosphorylates SHP-1, producing pSHP-1, which in turn becomes activated within the phosphorylated environment of the active receptor, leading to dephosphorylation of key components of the signaling complex, including Lck itself, TCR ζ, and ZAP-70 (not shown). This negative feedback pathway is indicated by red arrows and dominates with poor ligands, explaining the lack of effective downstream signaling. TCR engagement can also lead to signal propagation via Ras-GRP and SOS to ERK, producing active ERK (ppERK), shown in green arrows. ppERK can phosphorylate TCR-associated p56 Lck to produce p59 Lck (green arrows). This form of Lck is resistant to recruitment of pSHP-1 (indicated by beige arrow with X). This active kinase (p59 Lck*) mediates prolonged signaling through the TCR complex that communicates with various pathways leading to gene activation (not shown). This positive feedback loop (inhibition of the negative SHP-1 feedback loop) dominates with highly effective ligands and explains their potency.

Candidate Homo sapiens genes, from OCR of the figure and alias matching: PTPN6, TRBV20OR9-2, TRA, TRB, TRD, TRG, LCK, IFIT1, PSMC1, CDKL2, CCDC91, H3P45, ILK, GORASP2, H3P27, MAPK1, MAPK3
